Organism: Saccharomyces cerevisiae S288C
Source: CYC2008 curated catalogue

Subunits:
1. ORC1
2. ORC2
3. ORC3
4. ORC4
5. ORC5
6. ORC6

Method: Co-purification
References: PMID 1579162

Complex: Origin recognition complex